Organism: Bacillus cereus (strain ATCC 10987 / NRS 248)

Member: Phosphatidylglycerol--prolipoprotein diacylglyceryl transferase 1, gene lgt1 (BCE_5266), UniProt Q72XV7, EC 2.5.1.145
  L-cysteinyl-[prolipoprotein] + a 1,2-diacyl-sn-glycero-3-phospho-(1'-sn-glycerol) = an S-1,2-diacyl-sn-glyceryl-L-cysteinyl-[prolipoprotein] + sn-glycerol 1-phosphate + H(+) [RHEA:56712]
  Location: Cell membrane; Multi-pass membrane protein
  Function: Catalyzes the transfer of the diacylglyceryl group from phosphatidylglycerol to the sulfhydryl group of the N-terminal cysteine of a prolipoprotein, the first step in the formation of mature lipoproteins.
  Evidence for the pathway: by sequence model
Member: Phosphatidylglycerol--prolipoprotein diacylglyceryl transferase 2, gene lgt2 (BCE_A0191), UniProt Q74NQ3, EC 2.5.1.145
  L-cysteinyl-[prolipoprotein] + a 1,2-diacyl-sn-glycero-3-phospho-(1'-sn-glycerol) = an S-1,2-diacyl-sn-glyceryl-L-cysteinyl-[prolipoprotein] + sn-glycerol 1-phosphate + H(+) [RHEA:56712]
  Location: Cell membrane; Multi-pass membrane protein
  Evidence for the pathway: by sequence model

Pathway: lipoprotein biosynthesis (diacylglyceryl transfer) (protein modification) in Bacillus cereus (strain ATCC 10987 / NRS 248).
